PTK2B: innate immunity interactions
Curated in InnateDB. Organism: Homo sapiens.

Complex of 3 interactors (physical association). anti bait coimmunoprecipitation, macrophage, peripheral blood, PMID 18453587
Complex of 3 interactors (physical association). coimmunoprecipitation, epithelial cell, cervical cancer cell line, PMID 14963038
Complex of 4 interactors (physical association). coimmunoprecipitation, epithelial cell, epidermis, PMID 14963038
GRB2 interacts with PTK2B (physical association). coimmunoprecipitation, platelet, blood platelet, PMID 10749687; affinity chromatography technology, PMID 10329689; affinity chromatography technology, PMID 19380485
PTK2B interacts with SHC1 (physical association). coimmunoprecipitation, platelet, blood platelet, PMID 10749687
PTK2B physically interacts with SRC (physical interaction). coimmunoprecipitation, epithelial cell, cervical cancer cell line, PMID 14963038; pull down, PMID 10521452; pull down, PMID 8849729